sintGEM: Reactions with no subsystem (part 7 of 12)
Organism: Sungouiella intermedia
1939 reactions and 441 genes.

- 1-phosphatidyl-1D-myo-inositol (1-16:0, 2-16:1) [endoplasmic reticulum membrane] ⇌ 1-phosphatidyl-1D-myo-inositol (1-16:0, 2-16:1) [nucleus]. 1-phosphatidyl-1D-myo-inositol (1-16:0, 2-16:1) transport, ER membrane-nucleus, no gene assigned.
- 1-phosphatidyl-1D-myo-inositol (1-16:1, 2-16:1) [cytoplasm] ⇌ 1-phosphatidyl-1D-myo-inositol (1-16:1, 2-16:1) [endoplasmic reticulum membrane]. 1-phosphatidyl-1D-myo-inositol (1-16:1, 2-16:1) transport, cytoplasm-ER membrane, no gene assigned.
- 1-phosphatidyl-1D-myo-inositol (1-16:1, 2-16:1) [endoplasmic reticulum membrane] ⇌ 1-phosphatidyl-1D-myo-inositol (1-16:1, 2-16:1) [Golgi membrane]. 1-phosphatidyl-1D-myo-inositol (1-16:1, 2-16:1) transport, ER membrane-Golgi membrane, no gene assigned.
- mannosylinositol phosphorylceramide A (C24) [Golgi] + 1-phosphatidyl-1D-myo-inositol (1-16:1, 2-16:1) [Golgi membrane] → inositol phosphomannosylinositol phosphoceramide A (C24) [Golgi] + diglyceride (1-16:1, 2-16:1) [Golgi membrane]. inositolphosphotransferase (PI (1-16:1, 2-16:1) MIPC-A (C24)) (EC 2.-.-.-), encoded by YDR072C [Seq_5370]. PMID 18296751, 9368028.
- mannosylinositol phosphorylceramide A (C26) [Golgi] + 1-phosphatidyl-1D-myo-inositol (1-16:1, 2-16:1) [Golgi membrane] → inositol phosphomannosylinositol phosphoceramide A (C26) [Golgi] + diglyceride (1-16:1, 2-16:1) [Golgi membrane]. inositolphosphotransferase (PI (1-16:1, 2-16:1) MIPC-A (C26)) (EC 2.-.-.-), encoded by YDR072C [Seq_5370]. PMID 18296751, 9368028.
- mannosylinositol phosphorylceramide B' (C24) [Golgi] + 1-phosphatidyl-1D-myo-inositol (1-16:1, 2-16:1) [Golgi membrane] → inositol phosphomannosylinositol phosphoceramide B' (C24) [Golgi] + diglyceride (1-16:1, 2-16:1) [Golgi membrane]. inositolphosphotransferase (PI (1-16:1, 2-16:1) MIPC-B' (C24)) (EC 2.-.-.-), encoded by YDR072C [Seq_5370]. PMID 18296751, 9368028.
- mannosylinositol phosphorylceramide B' (C26) [Golgi] + 1-phosphatidyl-1D-myo-inositol (1-16:1, 2-16:1) [Golgi membrane] → inositol phosphomannosylinositol phosphoceramide B' (C26) [Golgi] + diglyceride (1-16:1, 2-16:1) [Golgi membrane]. inositolphosphotransferase (PI (1-16:1, 2-16:1) MIPC-B' (C26)) (EC 2.-.-.-), encoded by YDR072C [Seq_5370]. PMID 18296751, 9368028.
- mannosylinositol phosphorylceramide B (C24) [Golgi] + 1-phosphatidyl-1D-myo-inositol (1-16:1, 2-16:1) [Golgi membrane] → inositol phosphomannosylinositol phosphoceramide B (C24) [Golgi] + diglyceride (1-16:1, 2-16:1) [Golgi membrane]. inositolphosphotransferase (PI (1-16:1, 2-16:1) MIPC-B (C24)) (EC 2.-.-.-), encoded by YDR072C [Seq_5370]. PMID 18296751, 9368028.
- mannosylinositol phosphorylceramide B (C26) [Golgi] + 1-phosphatidyl-1D-myo-inositol (1-16:1, 2-16:1) [Golgi membrane] → inositol phosphomannosylinositol phosphoceramide B (C26) [Golgi] + diglyceride (1-16:1, 2-16:1) [Golgi membrane]. inositolphosphotransferase (PI (1-16:1, 2-16:1) MIPC-B (C26)) (EC 2.-.-.-), encoded by YDR072C [Seq_5370]. PMID 18296751, 9368028.
- mannosylinositol phosphorylceramide C (C24) [Golgi] + 1-phosphatidyl-1D-myo-inositol (1-16:1, 2-16:1) [Golgi membrane] → inositol phosphomannosylinositol phosphoceramide C (C24) [Golgi] + diglyceride (1-16:1, 2-16:1) [Golgi membrane]. inositolphosphotransferase (PI (1-16:1, 2-16:1) MIPC-C (C24)) (EC 2.-.-.-), encoded by YDR072C [Seq_5370]. PMID 18296751, 9368028.
- mannosylinositol phosphorylceramide C (C26) [Golgi] + 1-phosphatidyl-1D-myo-inositol (1-16:1, 2-16:1) [Golgi membrane] → inositol phosphomannosylinositol phosphoceramide C (C26) [Golgi] + diglyceride (1-16:1, 2-16:1) [Golgi membrane]. inositolphosphotransferase (PI (1-16:1, 2-16:1) MIPC-C (C26)) (EC 2.-.-.-), encoded by YDR072C [Seq_5370]. PMID 18296751, 9368028.
- mannosylinositol phosphorylceramide D (C24) [Golgi] + 1-phosphatidyl-1D-myo-inositol (1-16:1, 2-16:1) [Golgi membrane] → inositol phosphomannosylinositol phosphoceramide D (C24) [Golgi] + diglyceride (1-16:1, 2-16:1) [Golgi membrane]. inositolphosphotransferase (PI (1-16:1, 2-16:1) MIPC-D (C24)) (EC 2.-.-.-), encoded by YDR072C [Seq_5370]. PMID 18296751, 9368028.
- mannosylinositol phosphorylceramide D (C26) [Golgi] + 1-phosphatidyl-1D-myo-inositol (1-16:1, 2-16:1) [Golgi membrane] → inositol phosphomannosylinositol phosphoceramide D (C26) [Golgi] + diglyceride (1-16:1, 2-16:1) [Golgi membrane]. inositolphosphotransferase (PI (1-16:1, 2-16:1) MIPC-D (C26)) (EC 2.-.-.-), encoded by YDR072C [Seq_5370]. PMID 18296751, 9368028.
- ceramide-1 (C24) [Golgi] + 1-phosphatidyl-1D-myo-inositol (1-16:1, 2-16:1) [Golgi membrane] → inositol-P-ceramide A (C24) [Golgi] + diglyceride (1-16:1, 2-16:1) [Golgi membrane]. IPC synthase (PI (1-16:1, 2-16:1) ceramide-1 (C24)) (EC 2.-.-.-), encoded by YDR367W [Seq_176] and YKL004W [Seq_2946]. PMID 18296751, 9092515.
- ceramide-1 (C26) [Golgi] + 1-phosphatidyl-1D-myo-inositol (1-16:1, 2-16:1) [Golgi membrane] → inositol-P-ceramide A (C26) [Golgi] + diglyceride (1-16:1, 2-16:1) [Golgi membrane]. IPC synthase (PI (1-16:1, 2-16:1) ceramide-1 (C26)) (EC 2.-.-.-), encoded by YDR367W [Seq_176] and YKL004W [Seq_2946]. PMID 18296751, 9092515.
- ceramide-2 (C24) [Golgi] + 1-phosphatidyl-1D-myo-inositol (1-16:1, 2-16:1) [Golgi membrane] → inositol-P-ceramide B (C24) [Golgi] + diglyceride (1-16:1, 2-16:1) [Golgi membrane]. IPC synthase (PI (1-16:1, 2-16:1) ceramide-2 (C24)) (EC 2.-.-.-), encoded by YDR367W [Seq_176] and YKL004W [Seq_2946]. PMID 18296751, 9092515.
- ceramide-2 (C26) [Golgi] + 1-phosphatidyl-1D-myo-inositol (1-16:1, 2-16:1) [Golgi membrane] → inositol-P-ceramide B (C26) [Golgi] + diglyceride (1-16:1, 2-16:1) [Golgi membrane]. IPC synthase (PI (1-16:1, 2-16:1) ceramide-2 (C26)) (EC 2.-.-.-), encoded by YDR367W [Seq_176] and YKL004W [Seq_2946]. PMID 18296751, 9092515.
- ceramide-4 (C24) [Golgi] + 1-phosphatidyl-1D-myo-inositol (1-16:1, 2-16:1) [Golgi membrane] → inositol-P-ceramide D (C24) [Golgi] + diglyceride (1-16:1, 2-16:1) [Golgi membrane]. IPC synthase (PI (1-16:1, 2-16:1) ceramide-4 (C24)) (EC 2.-.-.-), encoded by YDR367W [Seq_176] and YKL004W [Seq_2946]. PMID 18296751, 9092515.
- ceramide-4 (C26) [Golgi] + 1-phosphatidyl-1D-myo-inositol (1-16:1, 2-16:1) [Golgi membrane] → inositol-P-ceramide D (C26) [Golgi] + diglyceride (1-16:1, 2-16:1) [Golgi membrane]. IPC synthase (PI (1-16:1, 2-16:1) ceramide-4 (C26)) (EC 2.-.-.-), encoded by YDR367W [Seq_176] and YKL004W [Seq_2946]. PMID 18296751, 9092515.
- 1-phosphatidyl-1D-myo-inositol (1-16:1, 2-16:1) [endoplasmic reticulum membrane] ⇌ 1-phosphatidyl-1D-myo-inositol (1-16:1, 2-16:1) [vacuolar membrane]. 1-phosphatidyl-1D-myo-inositol (1-16:1, 2-16:1) transport, ER membrane-vacuolar membrane, no gene assigned.
- 1-phosphatidyl-1D-myo-inositol (1-16:1, 2-16:1) [endoplasmic reticulum membrane] ⇌ 1-phosphatidyl-1D-myo-inositol (1-16:1, 2-16:1) [cell envelope]. 1-phosphatidyl-1D-myo-inositol (1-16:1, 2-16:1) transport, ER membrane-cell envelope, no gene assigned.
- 1-phosphatidyl-1D-myo-inositol (1-16:1, 2-16:1) [endoplasmic reticulum membrane] ⇌ 1-phosphatidyl-1D-myo-inositol (1-16:1, 2-16:1) [nucleus]. 1-phosphatidyl-1D-myo-inositol (1-16:1, 2-16:1) transport, ER membrane-nucleus, no gene assigned.
- 1-phosphatidyl-1D-myo-inositol (1-18:1, 2-16:1) [cytoplasm] ⇌ 1-phosphatidyl-1D-myo-inositol (1-18:1, 2-16:1) [endoplasmic reticulum membrane]. 1-phosphatidyl-1D-myo-inositol (1-18:1, 2-16:1) transport, cytoplasm-ER membrane, no gene assigned.
- 1-phosphatidyl-1D-myo-inositol (1-18:1, 2-16:1) [endoplasmic reticulum membrane] ⇌ 1-phosphatidyl-1D-myo-inositol (1-18:1, 2-16:1) [Golgi membrane]. 1-phosphatidyl-1D-myo-inositol (1-18:1, 2-16:1) transport, ER membrane-Golgi membrane, no gene assigned.
- mannosylinositol phosphorylceramide A (C24) [Golgi] + 1-phosphatidyl-1D-myo-inositol (1-18:1, 2-16:1) [Golgi membrane] → inositol phosphomannosylinositol phosphoceramide A (C24) [Golgi] + diglyceride (1-18:1, 2-16:1) [Golgi membrane]. inositolphosphotransferase (PI (1-18:1, 2-16:1) MIPC-A (C24)) (EC 2.-.-.-), encoded by YDR072C [Seq_5370]. PMID 18296751, 9368028.
- mannosylinositol phosphorylceramide A (C26) [Golgi] + 1-phosphatidyl-1D-myo-inositol (1-18:1, 2-16:1) [Golgi membrane] → inositol phosphomannosylinositol phosphoceramide A (C26) [Golgi] + diglyceride (1-18:1, 2-16:1) [Golgi membrane]. inositolphosphotransferase (PI (1-18:1, 2-16:1) MIPC-A (C26)) (EC 2.-.-.-), encoded by YDR072C [Seq_5370]. PMID 18296751, 9368028.
- mannosylinositol phosphorylceramide B' (C24) [Golgi] + 1-phosphatidyl-1D-myo-inositol (1-18:1, 2-16:1) [Golgi membrane] → inositol phosphomannosylinositol phosphoceramide B' (C24) [Golgi] + diglyceride (1-18:1, 2-16:1) [Golgi membrane]. inositolphosphotransferase (PI (1-18:1, 2-16:1) MIPC-B' (C24)) (EC 2.-.-.-), encoded by YDR072C [Seq_5370]. PMID 18296751, 9368028.
- mannosylinositol phosphorylceramide B' (C26) [Golgi] + 1-phosphatidyl-1D-myo-inositol (1-18:1, 2-16:1) [Golgi membrane] → inositol phosphomannosylinositol phosphoceramide B' (C26) [Golgi] + diglyceride (1-18:1, 2-16:1) [Golgi membrane]. inositolphosphotransferase (PI (1-18:1, 2-16:1) MIPC-B' (C26)) (EC 2.-.-.-), encoded by YDR072C [Seq_5370]. PMID 18296751, 9368028.
- mannosylinositol phosphorylceramide B (C24) [Golgi] + 1-phosphatidyl-1D-myo-inositol (1-18:1, 2-16:1) [Golgi membrane] → inositol phosphomannosylinositol phosphoceramide B (C24) [Golgi] + diglyceride (1-18:1, 2-16:1) [Golgi membrane]. inositolphosphotransferase (PI (1-18:1, 2-16:1) MIPC-B (C24)) (EC 2.-.-.-), encoded by YDR072C [Seq_5370]. PMID 18296751, 9368028.
- mannosylinositol phosphorylceramide B (C26) [Golgi] + 1-phosphatidyl-1D-myo-inositol (1-18:1, 2-16:1) [Golgi membrane] → inositol phosphomannosylinositol phosphoceramide B (C26) [Golgi] + diglyceride (1-18:1, 2-16:1) [Golgi membrane]. inositolphosphotransferase (PI (1-18:1, 2-16:1) MIPC-B (C26)) (EC 2.-.-.-), encoded by YDR072C [Seq_5370]. PMID 18296751, 9368028.
- mannosylinositol phosphorylceramide C (C24) [Golgi] + 1-phosphatidyl-1D-myo-inositol (1-18:1, 2-16:1) [Golgi membrane] → inositol phosphomannosylinositol phosphoceramide C (C24) [Golgi] + diglyceride (1-18:1, 2-16:1) [Golgi membrane]. inositolphosphotransferase (PI (1-18:1, 2-16:1) MIPC-C (C24)) (EC 2.-.-.-), encoded by YDR072C [Seq_5370]. PMID 18296751, 9368028.
- mannosylinositol phosphorylceramide C (C26) [Golgi] + 1-phosphatidyl-1D-myo-inositol (1-18:1, 2-16:1) [Golgi membrane] → inositol phosphomannosylinositol phosphoceramide C (C26) [Golgi] + diglyceride (1-18:1, 2-16:1) [Golgi membrane]. inositolphosphotransferase (PI (1-18:1, 2-16:1) MIPC-C (C26)) (EC 2.-.-.-), encoded by YDR072C [Seq_5370]. PMID 18296751, 9368028.
- mannosylinositol phosphorylceramide D (C24) [Golgi] + 1-phosphatidyl-1D-myo-inositol (1-18:1, 2-16:1) [Golgi membrane] → inositol phosphomannosylinositol phosphoceramide D (C24) [Golgi] + diglyceride (1-18:1, 2-16:1) [Golgi membrane]. inositolphosphotransferase (PI (1-18:1, 2-16:1) MIPC-D (C24)) (EC 2.-.-.-), encoded by YDR072C [Seq_5370]. PMID 18296751, 9368028.
- mannosylinositol phosphorylceramide D (C26) [Golgi] + 1-phosphatidyl-1D-myo-inositol (1-18:1, 2-16:1) [Golgi membrane] → inositol phosphomannosylinositol phosphoceramide D (C26) [Golgi] + diglyceride (1-18:1, 2-16:1) [Golgi membrane]. inositolphosphotransferase (PI (1-18:1, 2-16:1) MIPC-D (C26)) (EC 2.-.-.-), encoded by YDR072C [Seq_5370]. PMID 18296751, 9368028.
- ceramide-1 (C24) [Golgi] + 1-phosphatidyl-1D-myo-inositol (1-18:1, 2-16:1) [Golgi membrane] → inositol-P-ceramide A (C24) [Golgi] + diglyceride (1-18:1, 2-16:1) [Golgi membrane]. IPC synthase (PI (1-18:1, 2-16:1) ceramide-1 (C24)) (EC 2.-.-.-), encoded by YDR367W [Seq_176] and YKL004W [Seq_2946]. PMID 18296751, 9092515.
- ceramide-1 (C26) [Golgi] + 1-phosphatidyl-1D-myo-inositol (1-18:1, 2-16:1) [Golgi membrane] → inositol-P-ceramide A (C26) [Golgi] + diglyceride (1-18:1, 2-16:1) [Golgi membrane]. IPC synthase (PI (1-18:1, 2-16:1) ceramide-1 (C26)) (EC 2.-.-.-), encoded by YDR367W [Seq_176] and YKL004W [Seq_2946]. PMID 18296751, 9092515.
- ceramide-2 (C24) [Golgi] + 1-phosphatidyl-1D-myo-inositol (1-18:1, 2-16:1) [Golgi membrane] → inositol-P-ceramide B (C24) [Golgi] + diglyceride (1-18:1, 2-16:1) [Golgi membrane]. IPC synthase (PI (1-18:1, 2-16:1) ceramide-2 (C24)) (EC 2.-.-.-), encoded by YDR367W [Seq_176] and YKL004W [Seq_2946]. PMID 18296751, 9092515.
- ceramide-2 (C26) [Golgi] + 1-phosphatidyl-1D-myo-inositol (1-18:1, 2-16:1) [Golgi membrane] → inositol-P-ceramide B (C26) [Golgi] + diglyceride (1-18:1, 2-16:1) [Golgi membrane]. IPC synthase (PI (1-18:1, 2-16:1) ceramide-2 (C26)) (EC 2.-.-.-), encoded by YDR367W [Seq_176] and YKL004W [Seq_2946]. PMID 18296751, 9092515.
- ceramide-4 (C24) [Golgi] + 1-phosphatidyl-1D-myo-inositol (1-18:1, 2-16:1) [Golgi membrane] → inositol-P-ceramide D (C24) [Golgi] + diglyceride (1-18:1, 2-16:1) [Golgi membrane]. IPC synthase (PI (1-18:1, 2-16:1) ceramide-4 (C24)) (EC 2.-.-.-), encoded by YDR367W [Seq_176] and YKL004W [Seq_2946]. PMID 18296751, 9092515.
- ceramide-4 (C26) [Golgi] + 1-phosphatidyl-1D-myo-inositol (1-18:1, 2-16:1) [Golgi membrane] → inositol-P-ceramide D (C26) [Golgi] + diglyceride (1-18:1, 2-16:1) [Golgi membrane]. IPC synthase (PI (1-18:1, 2-16:1) ceramide-4 (C26)) (EC 2.-.-.-), encoded by YDR367W [Seq_176] and YKL004W [Seq_2946]. PMID 18296751, 9092515.
- 1-phosphatidyl-1D-myo-inositol (1-18:1, 2-16:1) [endoplasmic reticulum membrane] ⇌ 1-phosphatidyl-1D-myo-inositol (1-18:1, 2-16:1) [vacuolar membrane]. 1-phosphatidyl-1D-myo-inositol (1-18:1, 2-16:1) transport, ER membrane-vacuolar membrane, no gene assigned.
- 1-phosphatidyl-1D-myo-inositol (1-18:1, 2-16:1) [endoplasmic reticulum membrane] ⇌ 1-phosphatidyl-1D-myo-inositol (1-18:1, 2-16:1) [cell envelope]. 1-phosphatidyl-1D-myo-inositol (1-18:1, 2-16:1) transport, ER membrane-cell envelope, no gene assigned.
- 1-phosphatidyl-1D-myo-inositol (1-18:1, 2-16:1) [endoplasmic reticulum membrane] ⇌ 1-phosphatidyl-1D-myo-inositol (1-18:1, 2-16:1) [nucleus]. 1-phosphatidyl-1D-myo-inositol (1-18:1, 2-16:1) transport, ER membrane-nucleus, no gene assigned.
- 1-phosphatidyl-1D-myo-inositol (1-16:0, 2-18:1) [cytoplasm] ⇌ 1-phosphatidyl-1D-myo-inositol (1-16:0, 2-18:1) [endoplasmic reticulum membrane]. 1-phosphatidyl-1D-myo-inositol (1-16:0, 2-18:1) transport, cytoplasm-ER membrane, no gene assigned.
- 1-phosphatidyl-1D-myo-inositol (1-16:0, 2-18:1) [endoplasmic reticulum membrane] ⇌ 1-phosphatidyl-1D-myo-inositol (1-16:0, 2-18:1) [Golgi membrane]. 1-phosphatidyl-1D-myo-inositol (1-16:0, 2-18:1) transport, ER membrane-Golgi membrane, no gene assigned.
- mannosylinositol phosphorylceramide A (C24) [Golgi] + 1-phosphatidyl-1D-myo-inositol (1-16:0, 2-18:1) [Golgi membrane] → inositol phosphomannosylinositol phosphoceramide A (C24) [Golgi] + diglyceride (1-16:0, 2-18:1) [Golgi membrane]. inositolphosphotransferase (PI (1-16:0, 2-18:1) MIPC-A (C24)) (EC 2.-.-.-), encoded by YDR072C [Seq_5370]. PMID 18296751, 9368028.
- mannosylinositol phosphorylceramide A (C26) [Golgi] + 1-phosphatidyl-1D-myo-inositol (1-16:0, 2-18:1) [Golgi membrane] → inositol phosphomannosylinositol phosphoceramide A (C26) [Golgi] + diglyceride (1-16:0, 2-18:1) [Golgi membrane]. inositolphosphotransferase (PI (1-16:0, 2-18:1) MIPC-A (C26)) (EC 2.-.-.-), encoded by YDR072C [Seq_5370]. PMID 18296751, 9368028.
- mannosylinositol phosphorylceramide B' (C24) [Golgi] + 1-phosphatidyl-1D-myo-inositol (1-16:0, 2-18:1) [Golgi membrane] → inositol phosphomannosylinositol phosphoceramide B' (C24) [Golgi] + diglyceride (1-16:0, 2-18:1) [Golgi membrane]. inositolphosphotransferase (PI (1-16:0, 2-18:1) MIPC-B' (C24)) (EC 2.-.-.-), encoded by YDR072C [Seq_5370]. PMID 18296751, 9368028.
- mannosylinositol phosphorylceramide B' (C26) [Golgi] + 1-phosphatidyl-1D-myo-inositol (1-16:0, 2-18:1) [Golgi membrane] → inositol phosphomannosylinositol phosphoceramide B' (C26) [Golgi] + diglyceride (1-16:0, 2-18:1) [Golgi membrane]. inositolphosphotransferase (PI (1-16:0, 2-18:1) MIPC-B' (C26)) (EC 2.-.-.-), encoded by YDR072C [Seq_5370]. PMID 18296751, 9368028.
- mannosylinositol phosphorylceramide B (C24) [Golgi] + 1-phosphatidyl-1D-myo-inositol (1-16:0, 2-18:1) [Golgi membrane] → inositol phosphomannosylinositol phosphoceramide B (C24) [Golgi] + diglyceride (1-16:0, 2-18:1) [Golgi membrane]. inositolphosphotransferase (PI (1-16:0, 2-18:1) MIPC-B (C24)) (EC 2.-.-.-), encoded by YDR072C [Seq_5370]. PMID 18296751, 9368028.
- mannosylinositol phosphorylceramide B (C26) [Golgi] + 1-phosphatidyl-1D-myo-inositol (1-16:0, 2-18:1) [Golgi membrane] → inositol phosphomannosylinositol phosphoceramide B (C26) [Golgi] + diglyceride (1-16:0, 2-18:1) [Golgi membrane]. inositolphosphotransferase (PI (1-16:0, 2-18:1) MIPC-B (C26)) (EC 2.-.-.-), encoded by YDR072C [Seq_5370]. PMID 18296751, 9368028.
- mannosylinositol phosphorylceramide C (C24) [Golgi] + 1-phosphatidyl-1D-myo-inositol (1-16:0, 2-18:1) [Golgi membrane] → inositol phosphomannosylinositol phosphoceramide C (C24) [Golgi] + diglyceride (1-16:0, 2-18:1) [Golgi membrane]. inositolphosphotransferase (PI (1-16:0, 2-18:1) MIPC-C (C24)) (EC 2.-.-.-), encoded by YDR072C [Seq_5370]. PMID 18296751, 9368028.
- mannosylinositol phosphorylceramide C (C26) [Golgi] + 1-phosphatidyl-1D-myo-inositol (1-16:0, 2-18:1) [Golgi membrane] → inositol phosphomannosylinositol phosphoceramide C (C26) [Golgi] + diglyceride (1-16:0, 2-18:1) [Golgi membrane]. inositolphosphotransferase (PI (1-16:0, 2-18:1) MIPC-C (C26)) (EC 2.-.-.-), encoded by YDR072C [Seq_5370]. PMID 18296751, 9368028.
- mannosylinositol phosphorylceramide D (C24) [Golgi] + 1-phosphatidyl-1D-myo-inositol (1-16:0, 2-18:1) [Golgi membrane] → inositol phosphomannosylinositol phosphoceramide D (C24) [Golgi] + diglyceride (1-16:0, 2-18:1) [Golgi membrane]. inositolphosphotransferase (PI (1-16:0, 2-18:1) MIPC-D (C24)) (EC 2.-.-.-), encoded by YDR072C [Seq_5370]. PMID 18296751, 9368028.
- mannosylinositol phosphorylceramide D (C26) [Golgi] + 1-phosphatidyl-1D-myo-inositol (1-16:0, 2-18:1) [Golgi membrane] → inositol phosphomannosylinositol phosphoceramide D (C26) [Golgi] + diglyceride (1-16:0, 2-18:1) [Golgi membrane]. inositolphosphotransferase (PI (1-16:0, 2-18:1) MIPC-D (C26)) (EC 2.-.-.-), encoded by YDR072C [Seq_5370]. PMID 18296751, 9368028.
- ceramide-1 (C24) [Golgi] + 1-phosphatidyl-1D-myo-inositol (1-16:0, 2-18:1) [Golgi membrane] → inositol-P-ceramide A (C24) [Golgi] + diglyceride (1-16:0, 2-18:1) [Golgi membrane]. IPC synthase (PI (1-16:0, 2-18:1) ceramide-1 (C24)) (EC 2.-.-.-), encoded by YDR367W [Seq_176] and YKL004W [Seq_2946]. PMID 18296751, 9092515.
- ceramide-1 (C26) [Golgi] + 1-phosphatidyl-1D-myo-inositol (1-16:0, 2-18:1) [Golgi membrane] → inositol-P-ceramide A (C26) [Golgi] + diglyceride (1-16:0, 2-18:1) [Golgi membrane]. IPC synthase (PI (1-16:0, 2-18:1) ceramide-1 (C26)) (EC 2.-.-.-), encoded by YDR367W [Seq_176] and YKL004W [Seq_2946]. PMID 18296751, 9092515.
- ceramide-2 (C24) [Golgi] + 1-phosphatidyl-1D-myo-inositol (1-16:0, 2-18:1) [Golgi membrane] → inositol-P-ceramide B (C24) [Golgi] + diglyceride (1-16:0, 2-18:1) [Golgi membrane]. IPC synthase (PI (1-16:0, 2-18:1) ceramide-2 (C24)) (EC 2.-.-.-), encoded by YDR367W [Seq_176] and YKL004W [Seq_2946]. PMID 18296751, 9092515.
- ceramide-2 (C26) [Golgi] + 1-phosphatidyl-1D-myo-inositol (1-16:0, 2-18:1) [Golgi membrane] → inositol-P-ceramide B (C26) [Golgi] + diglyceride (1-16:0, 2-18:1) [Golgi membrane]. IPC synthase (PI (1-16:0, 2-18:1) ceramide-2 (C26)) (EC 2.-.-.-), encoded by YDR367W [Seq_176] and YKL004W [Seq_2946]. PMID 18296751, 9092515.
- ceramide-4 (C24) [Golgi] + 1-phosphatidyl-1D-myo-inositol (1-16:0, 2-18:1) [Golgi membrane] → inositol-P-ceramide D (C24) [Golgi] + diglyceride (1-16:0, 2-18:1) [Golgi membrane]. IPC synthase (PI (1-16:0, 2-18:1) ceramide-4 (C24)) (EC 2.-.-.-), encoded by YDR367W [Seq_176] and YKL004W [Seq_2946]. PMID 18296751, 9092515.
- ceramide-4 (C26) [Golgi] + 1-phosphatidyl-1D-myo-inositol (1-16:0, 2-18:1) [Golgi membrane] → inositol-P-ceramide D (C26) [Golgi] + diglyceride (1-16:0, 2-18:1) [Golgi membrane]. IPC synthase (PI (1-16:0, 2-18:1) ceramide-4 (C26)) (EC 2.-.-.-), encoded by YDR367W [Seq_176] and YKL004W [Seq_2946]. PMID 18296751, 9092515.
- 1-phosphatidyl-1D-myo-inositol (1-16:0, 2-18:1) [endoplasmic reticulum membrane] ⇌ 1-phosphatidyl-1D-myo-inositol (1-16:0, 2-18:1) [vacuolar membrane]. 1-phosphatidyl-1D-myo-inositol (1-16:0, 2-18:1) transport, ER membrane-vacuolar membrane, no gene assigned.
- 1-phosphatidyl-1D-myo-inositol (1-16:0, 2-18:1) [endoplasmic reticulum membrane] ⇌ 1-phosphatidyl-1D-myo-inositol (1-16:0, 2-18:1) [cell envelope]. 1-phosphatidyl-1D-myo-inositol (1-16:0, 2-18:1) transport, ER membrane-cell envelope, no gene assigned.
- 1-phosphatidyl-1D-myo-inositol (1-16:0, 2-18:1) [endoplasmic reticulum membrane] ⇌ 1-phosphatidyl-1D-myo-inositol (1-16:0, 2-18:1) [nucleus]. 1-phosphatidyl-1D-myo-inositol (1-16:0, 2-18:1) transport, ER membrane-nucleus, no gene assigned.
- 1-phosphatidyl-1D-myo-inositol (1-16:1, 2-18:1) [cytoplasm] ⇌ 1-phosphatidyl-1D-myo-inositol (1-16:1, 2-18:1) [endoplasmic reticulum membrane]. 1-phosphatidyl-1D-myo-inositol (1-16:1, 2-18:1) transport, cytoplasm-ER membrane, no gene assigned.
- 1-phosphatidyl-1D-myo-inositol (1-16:1, 2-18:1) [endoplasmic reticulum membrane] ⇌ 1-phosphatidyl-1D-myo-inositol (1-16:1, 2-18:1) [Golgi membrane]. 1-phosphatidyl-1D-myo-inositol (1-16:1, 2-18:1) transport, ER membrane-Golgi membrane, no gene assigned.
- mannosylinositol phosphorylceramide A (C24) [Golgi] + 1-phosphatidyl-1D-myo-inositol (1-16:1, 2-18:1) [Golgi membrane] → inositol phosphomannosylinositol phosphoceramide A (C24) [Golgi] + diglyceride (1-16:1, 2-18:1) [Golgi membrane]. inositolphosphotransferase (PI (1-16:1, 2-18:1) MIPC-A (C24)) (EC 2.-.-.-), encoded by YDR072C [Seq_5370]. PMID 18296751, 9368028.
- mannosylinositol phosphorylceramide A (C26) [Golgi] + 1-phosphatidyl-1D-myo-inositol (1-16:1, 2-18:1) [Golgi membrane] → inositol phosphomannosylinositol phosphoceramide A (C26) [Golgi] + diglyceride (1-16:1, 2-18:1) [Golgi membrane]. inositolphosphotransferase (PI (1-16:1, 2-18:1) MIPC-A (C26)) (EC 2.-.-.-), encoded by YDR072C [Seq_5370]. PMID 18296751, 9368028.
- mannosylinositol phosphorylceramide B' (C24) [Golgi] + 1-phosphatidyl-1D-myo-inositol (1-16:1, 2-18:1) [Golgi membrane] → inositol phosphomannosylinositol phosphoceramide B' (C24) [Golgi] + diglyceride (1-16:1, 2-18:1) [Golgi membrane]. inositolphosphotransferase (PI (1-16:1, 2-18:1) MIPC-B' (C24)) (EC 2.-.-.-), encoded by YDR072C [Seq_5370]. PMID 18296751, 9368028.
- mannosylinositol phosphorylceramide B' (C26) [Golgi] + 1-phosphatidyl-1D-myo-inositol (1-16:1, 2-18:1) [Golgi membrane] → inositol phosphomannosylinositol phosphoceramide B' (C26) [Golgi] + diglyceride (1-16:1, 2-18:1) [Golgi membrane]. inositolphosphotransferase (PI (1-16:1, 2-18:1) MIPC-B' (C26)) (EC 2.-.-.-), encoded by YDR072C [Seq_5370]. PMID 18296751, 9368028.
- mannosylinositol phosphorylceramide B (C24) [Golgi] + 1-phosphatidyl-1D-myo-inositol (1-16:1, 2-18:1) [Golgi membrane] → inositol phosphomannosylinositol phosphoceramide B (C24) [Golgi] + diglyceride (1-16:1, 2-18:1) [Golgi membrane]. inositolphosphotransferase (PI (1-16:1, 2-18:1) MIPC-B (C24)) (EC 2.-.-.-), encoded by YDR072C [Seq_5370]. PMID 18296751, 9368028.
- mannosylinositol phosphorylceramide B (C26) [Golgi] + 1-phosphatidyl-1D-myo-inositol (1-16:1, 2-18:1) [Golgi membrane] → inositol phosphomannosylinositol phosphoceramide B (C26) [Golgi] + diglyceride (1-16:1, 2-18:1) [Golgi membrane]. inositolphosphotransferase (PI (1-16:1, 2-18:1) MIPC-B (C26)) (EC 2.-.-.-), encoded by YDR072C [Seq_5370]. PMID 18296751, 9368028.
- mannosylinositol phosphorylceramide C (C24) [Golgi] + 1-phosphatidyl-1D-myo-inositol (1-16:1, 2-18:1) [Golgi membrane] → inositol phosphomannosylinositol phosphoceramide C (C24) [Golgi] + diglyceride (1-16:1, 2-18:1) [Golgi membrane]. inositolphosphotransferase (PI (1-16:1, 2-18:1) MIPC-C (C24)) (EC 2.-.-.-), encoded by YDR072C [Seq_5370]. PMID 18296751, 9368028.
- mannosylinositol phosphorylceramide C (C26) [Golgi] + 1-phosphatidyl-1D-myo-inositol (1-16:1, 2-18:1) [Golgi membrane] → inositol phosphomannosylinositol phosphoceramide C (C26) [Golgi] + diglyceride (1-16:1, 2-18:1) [Golgi membrane]. inositolphosphotransferase (PI (1-16:1, 2-18:1) MIPC-C (C26)) (EC 2.-.-.-), encoded by YDR072C [Seq_5370]. PMID 18296751, 9368028.
- mannosylinositol phosphorylceramide D (C24) [Golgi] + 1-phosphatidyl-1D-myo-inositol (1-16:1, 2-18:1) [Golgi membrane] → inositol phosphomannosylinositol phosphoceramide D (C24) [Golgi] + diglyceride (1-16:1, 2-18:1) [Golgi membrane]. inositolphosphotransferase (PI (1-16:1, 2-18:1) MIPC-D (C24)) (EC 2.-.-.-), encoded by YDR072C [Seq_5370]. PMID 18296751, 9368028.
- mannosylinositol phosphorylceramide D (C26) [Golgi] + 1-phosphatidyl-1D-myo-inositol (1-16:1, 2-18:1) [Golgi membrane] → inositol phosphomannosylinositol phosphoceramide D (C26) [Golgi] + diglyceride (1-16:1, 2-18:1) [Golgi membrane]. inositolphosphotransferase (PI (1-16:1, 2-18:1) MIPC-D (C26)) (EC 2.-.-.-), encoded by YDR072C [Seq_5370]. PMID 18296751, 9368028.
- ceramide-1 (C24) [Golgi] + 1-phosphatidyl-1D-myo-inositol (1-16:1, 2-18:1) [Golgi membrane] → inositol-P-ceramide A (C24) [Golgi] + diglyceride (1-16:1, 2-18:1) [Golgi membrane]. IPC synthase (PI (1-16:1, 2-18:1) ceramide-1 (C24)) (EC 2.-.-.-), encoded by YDR367W [Seq_176] and YKL004W [Seq_2946]. PMID 18296751, 9092515.
- ceramide-1 (C26) [Golgi] + 1-phosphatidyl-1D-myo-inositol (1-16:1, 2-18:1) [Golgi membrane] → inositol-P-ceramide A (C26) [Golgi] + diglyceride (1-16:1, 2-18:1) [Golgi membrane]. IPC synthase (PI (1-16:1, 2-18:1) ceramide-1 (C26)) (EC 2.-.-.-), encoded by YDR367W [Seq_176] and YKL004W [Seq_2946]. PMID 18296751, 9092515.
- ceramide-2 (C24) [Golgi] + 1-phosphatidyl-1D-myo-inositol (1-16:1, 2-18:1) [Golgi membrane] → inositol-P-ceramide B (C24) [Golgi] + diglyceride (1-16:1, 2-18:1) [Golgi membrane]. IPC synthase (PI (1-16:1, 2-18:1) ceramide-2 (C24)) (EC 2.-.-.-), encoded by YDR367W [Seq_176] and YKL004W [Seq_2946]. PMID 18296751, 9092515.
- ceramide-2 (C26) [Golgi] + 1-phosphatidyl-1D-myo-inositol (1-16:1, 2-18:1) [Golgi membrane] → inositol-P-ceramide B (C26) [Golgi] + diglyceride (1-16:1, 2-18:1) [Golgi membrane]. IPC synthase (PI (1-16:1, 2-18:1) ceramide-2 (C26)) (EC 2.-.-.-), encoded by YDR367W [Seq_176] and YKL004W [Seq_2946]. PMID 18296751, 9092515.
- ceramide-4 (C24) [Golgi] + 1-phosphatidyl-1D-myo-inositol (1-16:1, 2-18:1) [Golgi membrane] → inositol-P-ceramide D (C24) [Golgi] + diglyceride (1-16:1, 2-18:1) [Golgi membrane]. IPC synthase (PI (1-16:1, 2-18:1) ceramide-4 (C24)) (EC 2.-.-.-), encoded by YDR367W [Seq_176] and YKL004W [Seq_2946]. PMID 18296751, 9092515.
- ceramide-4 (C26) [Golgi] + 1-phosphatidyl-1D-myo-inositol (1-16:1, 2-18:1) [Golgi membrane] → inositol-P-ceramide D (C26) [Golgi] + diglyceride (1-16:1, 2-18:1) [Golgi membrane]. IPC synthase (PI (1-16:1, 2-18:1) ceramide-4 (C26)) (EC 2.-.-.-), encoded by YDR367W [Seq_176] and YKL004W [Seq_2946]. PMID 18296751, 9092515.
- 1-phosphatidyl-1D-myo-inositol (1-16:1, 2-18:1) [endoplasmic reticulum membrane] ⇌ 1-phosphatidyl-1D-myo-inositol (1-16:1, 2-18:1) [vacuolar membrane]. 1-phosphatidyl-1D-myo-inositol (1-16:1, 2-18:1) transport, ER membrane-vacuolar membrane, no gene assigned.
- 1-phosphatidyl-1D-myo-inositol (1-16:1, 2-18:1) [endoplasmic reticulum membrane] ⇌ 1-phosphatidyl-1D-myo-inositol (1-16:1, 2-18:1) [cell envelope]. 1-phosphatidyl-1D-myo-inositol (1-16:1, 2-18:1) transport, ER membrane-cell envelope, no gene assigned.
- 1-phosphatidyl-1D-myo-inositol (1-16:1, 2-18:1) [endoplasmic reticulum membrane] ⇌ 1-phosphatidyl-1D-myo-inositol (1-16:1, 2-18:1) [nucleus]. 1-phosphatidyl-1D-myo-inositol (1-16:1, 2-18:1) transport, ER membrane-nucleus, no gene assigned.
- 1-phosphatidyl-1D-myo-inositol (1-18:1, 2-18:1) [cytoplasm] ⇌ 1-phosphatidyl-1D-myo-inositol (1-18:1, 2-18:1) [endoplasmic reticulum membrane]. 1-phosphatidyl-1D-myo-inositol (1-18:1, 2-18:1) transport, cytoplasm-ER membrane, no gene assigned.
- 1-phosphatidyl-1D-myo-inositol (1-18:1, 2-18:1) [endoplasmic reticulum membrane] ⇌ 1-phosphatidyl-1D-myo-inositol (1-18:1, 2-18:1) [Golgi membrane]. 1-phosphatidyl-1D-myo-inositol (1-18:1, 2-18:1) transport, ER membrane-Golgi membrane, no gene assigned.
- mannosylinositol phosphorylceramide A (C24) [Golgi] + 1-phosphatidyl-1D-myo-inositol (1-18:1, 2-18:1) [Golgi membrane] → inositol phosphomannosylinositol phosphoceramide A (C24) [Golgi] + diglyceride (1-18:1, 2-18:1) [Golgi membrane]. inositolphosphotransferase (PI (1-18:1, 2-18:1) MIPC-A (C24)) (EC 2.-.-.-), encoded by YDR072C [Seq_5370]. PMID 18296751, 9368028.
- mannosylinositol phosphorylceramide A (C26) [Golgi] + 1-phosphatidyl-1D-myo-inositol (1-18:1, 2-18:1) [Golgi membrane] → inositol phosphomannosylinositol phosphoceramide A (C26) [Golgi] + diglyceride (1-18:1, 2-18:1) [Golgi membrane]. inositolphosphotransferase (PI (1-18:1, 2-18:1) MIPC-A (C26)) (EC 2.-.-.-), encoded by YDR072C [Seq_5370]. PMID 18296751, 9368028.
- mannosylinositol phosphorylceramide B' (C24) [Golgi] + 1-phosphatidyl-1D-myo-inositol (1-18:1, 2-18:1) [Golgi membrane] → inositol phosphomannosylinositol phosphoceramide B' (C24) [Golgi] + diglyceride (1-18:1, 2-18:1) [Golgi membrane]. inositolphosphotransferase (PI (1-18:1, 2-18:1) MIPC-B' (C24)) (EC 2.-.-.-), encoded by YDR072C [Seq_5370]. PMID 18296751, 9368028.
- mannosylinositol phosphorylceramide B' (C26) [Golgi] + 1-phosphatidyl-1D-myo-inositol (1-18:1, 2-18:1) [Golgi membrane] → inositol phosphomannosylinositol phosphoceramide B' (C26) [Golgi] + diglyceride (1-18:1, 2-18:1) [Golgi membrane]. inositolphosphotransferase (PI (1-18:1, 2-18:1) MIPC-B' (C26)) (EC 2.-.-.-), encoded by YDR072C [Seq_5370]. PMID 18296751, 9368028.
- mannosylinositol phosphorylceramide B (C24) [Golgi] + 1-phosphatidyl-1D-myo-inositol (1-18:1, 2-18:1) [Golgi membrane] → inositol phosphomannosylinositol phosphoceramide B (C24) [Golgi] + diglyceride (1-18:1, 2-18:1) [Golgi membrane]. inositolphosphotransferase (PI (1-18:1, 2-18:1) MIPC-B (C24)) (EC 2.-.-.-), encoded by YDR072C [Seq_5370]. PMID 18296751, 9368028.
- mannosylinositol phosphorylceramide B (C26) [Golgi] + 1-phosphatidyl-1D-myo-inositol (1-18:1, 2-18:1) [Golgi membrane] → inositol phosphomannosylinositol phosphoceramide B (C26) [Golgi] + diglyceride (1-18:1, 2-18:1) [Golgi membrane]. inositolphosphotransferase (PI (1-18:1, 2-18:1) MIPC-B (C26)) (EC 2.-.-.-), encoded by YDR072C [Seq_5370]. PMID 18296751, 9368028.
- mannosylinositol phosphorylceramide C (C24) [Golgi] + 1-phosphatidyl-1D-myo-inositol (1-18:1, 2-18:1) [Golgi membrane] → inositol phosphomannosylinositol phosphoceramide C (C24) [Golgi] + diglyceride (1-18:1, 2-18:1) [Golgi membrane]. inositolphosphotransferase (PI (1-18:1, 2-18:1) MIPC-C (C24)) (EC 2.-.-.-), encoded by YDR072C [Seq_5370]. PMID 18296751, 9368028.
- mannosylinositol phosphorylceramide C (C26) [Golgi] + 1-phosphatidyl-1D-myo-inositol (1-18:1, 2-18:1) [Golgi membrane] → inositol phosphomannosylinositol phosphoceramide C (C26) [Golgi] + diglyceride (1-18:1, 2-18:1) [Golgi membrane]. inositolphosphotransferase (PI (1-18:1, 2-18:1) MIPC-C (C26)) (EC 2.-.-.-), encoded by YDR072C [Seq_5370]. PMID 18296751, 9368028.
- mannosylinositol phosphorylceramide D (C24) [Golgi] + 1-phosphatidyl-1D-myo-inositol (1-18:1, 2-18:1) [Golgi membrane] → inositol phosphomannosylinositol phosphoceramide D (C24) [Golgi] + diglyceride (1-18:1, 2-18:1) [Golgi membrane]. inositolphosphotransferase (PI (1-18:1, 2-18:1) MIPC-D (C24)) (EC 2.-.-.-), encoded by YDR072C [Seq_5370]. PMID 18296751, 9368028.
- mannosylinositol phosphorylceramide D (C26) [Golgi] + 1-phosphatidyl-1D-myo-inositol (1-18:1, 2-18:1) [Golgi membrane] → inositol phosphomannosylinositol phosphoceramide D (C26) [Golgi] + diglyceride (1-18:1, 2-18:1) [Golgi membrane]. inositolphosphotransferase (PI (1-18:1, 2-18:1) MIPC-D (C26)) (EC 2.-.-.-), encoded by YDR072C [Seq_5370]. PMID 18296751, 9368028.
- ceramide-1 (C24) [Golgi] + 1-phosphatidyl-1D-myo-inositol (1-18:1, 2-18:1) [Golgi membrane] → inositol-P-ceramide A (C24) [Golgi] + diglyceride (1-18:1, 2-18:1) [Golgi membrane]. IPC synthase (PI (1-18:1, 2-18:1) ceramide-1 (C24)) (EC 2.-.-.-), encoded by YDR367W [Seq_176] and YKL004W [Seq_2946]. PMID 18296751, 9092515.
- ceramide-1 (C26) [Golgi] + 1-phosphatidyl-1D-myo-inositol (1-18:1, 2-18:1) [Golgi membrane] → inositol-P-ceramide A (C26) [Golgi] + diglyceride (1-18:1, 2-18:1) [Golgi membrane]. IPC synthase (PI (1-18:1, 2-18:1) ceramide-1 (C26)) (EC 2.-.-.-), encoded by YDR367W [Seq_176] and YKL004W [Seq_2946]. PMID 18296751, 9092515.
- ceramide-2 (C24) [Golgi] + 1-phosphatidyl-1D-myo-inositol (1-18:1, 2-18:1) [Golgi membrane] → inositol-P-ceramide B (C24) [Golgi] + diglyceride (1-18:1, 2-18:1) [Golgi membrane]. IPC synthase (PI (1-18:1, 2-18:1) ceramide-2 (C24)) (EC 2.-.-.-), encoded by YDR367W [Seq_176] and YKL004W [Seq_2946]. PMID 18296751, 9092515.
- ceramide-2 (C26) [Golgi] + 1-phosphatidyl-1D-myo-inositol (1-18:1, 2-18:1) [Golgi membrane] → inositol-P-ceramide B (C26) [Golgi] + diglyceride (1-18:1, 2-18:1) [Golgi membrane]. IPC synthase (PI (1-18:1, 2-18:1) ceramide-2 (C26)) (EC 2.-.-.-), encoded by YDR367W [Seq_176] and YKL004W [Seq_2946]. PMID 18296751, 9092515.
- ceramide-4 (C24) [Golgi] + 1-phosphatidyl-1D-myo-inositol (1-18:1, 2-18:1) [Golgi membrane] → inositol-P-ceramide D (C24) [Golgi] + diglyceride (1-18:1, 2-18:1) [Golgi membrane]. IPC synthase (PI (1-18:1, 2-18:1) ceramide-4 (C24)) (EC 2.-.-.-), encoded by YDR367W [Seq_176] and YKL004W [Seq_2946]. PMID 18296751, 9092515.
- ceramide-4 (C26) [Golgi] + 1-phosphatidyl-1D-myo-inositol (1-18:1, 2-18:1) [Golgi membrane] → inositol-P-ceramide D (C26) [Golgi] + diglyceride (1-18:1, 2-18:1) [Golgi membrane]. IPC synthase (PI (1-18:1, 2-18:1) ceramide-4 (C26)) (EC 2.-.-.-), encoded by YDR367W [Seq_176] and YKL004W [Seq_2946]. PMID 18296751, 9092515.
- 1-phosphatidyl-1D-myo-inositol (1-18:1, 2-18:1) [endoplasmic reticulum membrane] ⇌ 1-phosphatidyl-1D-myo-inositol (1-18:1, 2-18:1) [vacuolar membrane]. 1-phosphatidyl-1D-myo-inositol (1-18:1, 2-18:1) transport, ER membrane-vacuolar membrane, no gene assigned.
- 1-phosphatidyl-1D-myo-inositol (1-18:1, 2-18:1) [endoplasmic reticulum membrane] ⇌ 1-phosphatidyl-1D-myo-inositol (1-18:1, 2-18:1) [cell envelope]. 1-phosphatidyl-1D-myo-inositol (1-18:1, 2-18:1) transport, ER membrane-cell envelope, no gene assigned.
- 1-phosphatidyl-1D-myo-inositol (1-18:1, 2-18:1) [endoplasmic reticulum membrane] ⇌ 1-phosphatidyl-1D-myo-inositol (1-18:1, 2-18:1) [nucleus]. 1-phosphatidyl-1D-myo-inositol (1-18:1, 2-18:1) transport, ER membrane-nucleus, no gene assigned.
- lauroyl-CoA [cytoplasm] ⇌ lauroyl-CoA [lipid particle]. lauroyl-CoA transport, cytoplasm-lipid particle, no gene assigned.
- myristoyl-CoA [cytoplasm] ⇌ myristoyl-CoA [lipid particle]. myristoyl-CoA transport, cytoplasm-lipid particle, no gene assigned.
- palmitoleoyl-CoA(4-) [cytoplasm] ⇌ palmitoleoyl-CoA(4-) [lipid particle]. palmitoleoyl-CoA transport, cytoplasm-lipid particle, no gene assigned.
- stearoyl-CoA [cytoplasm] ⇌ stearoyl-CoA [lipid particle]. stearoyl-CoA transport, cytoplasm-lipid particle, no gene assigned.
- oleoyl-CoA [cytoplasm] ⇌ oleoyl-CoA [lipid particle]. oleoyl-CoA transport, cytoplasm-lipid particle, no gene assigned.
- glycerol 3-phosphate [cytoplasm] ⇌ glycerol 3-phosphate [lipid particle]. glycerol 3-phosphate transport, cytoplasm-lipid particle, no gene assigned.
- NADPH [cytoplasm] ⇌ NADPH [lipid particle]. NADPH transport, cytoplasm-lipid particle, no gene assigned.
- ATP [cytoplasm] ⇌ ATP [lipid particle]. ATP transport, cytoplasm-lipid particle, no gene assigned.
- AMP [cytoplasm] ⇌ AMP [lipid particle]. AMP transport, cytoplasm-lipid particle, no gene assigned.
- diphosphate [cytoplasm] ⇌ diphosphate [lipid particle]. diphosphate transport, cytoplasm-lipid particle, no gene assigned.
- H2O [cytoplasm] ⇌ H2O [lipid particle]. H2O transport, cytoplasm-lipid particle, no gene assigned.
- ATP [cytoplasm] ⇌ ATP [cell envelope]. ATP transport, cytoplasm-cell envelope, no gene assigned.
- ADP [cytoplasm] ⇌ ADP [cell envelope]. ADP transport, cytoplasm-cell envelope, no gene assigned.
- H+ [cytoplasm] ⇌ H+ [cell envelope]. H+ transport, cytoplasm-cell envelope, no gene assigned.
- H2O [cytoplasm] ⇌ H2O [cell envelope]. H2O transport, cytoplasm-cell envelope, encoded by YPR192W [Seq_2010].
- phosphate [cytoplasm] ⇌ phosphate [cell envelope]. phosphate transport, cytoplasm-cell envelope, encoded by YML123C [Seq_2258] or YCR037C [Seq_4525] or YCR037C [Seq_4851].
- icosanoyl-CoA [cell envelope] ⇌ icosanoyl-CoA [cytoplasm]. icosanoyl-CoA transport, cell envelope-cytoplasm, no gene assigned.